ACTL6A: innate immunity interactions
Curated in InnateDB. Organism: Homo sapiens.

- ACTL6A physically interacts with DMAP1 (physical interaction). tandem affinity purification, epithelial cell, cervical cancer cell line, PMID 14966270
- ING3 physically interacts with ACTL6A (physical interaction). anti tag coimmunoprecipitation, embryonic kidney cell line, PMID 14966270
- KAT5 physically interacts with ACTL6A (physical interaction). tandem affinity purification, epithelial cell, cervical cancer cell line, PMID 14966270
- MORF4L1 physically interacts with ACTL6A (physical interaction). tandem affinity purification, embryonic kidney cell line, PMID 14966270
- Ubiquitination reaction involving ACTL6A and UBB (ubiquitination reaction). ubiquitinase assay, T cell, T-lymphocyte cell line, PMID 24816145
- ZRANB2 interacts with ACTL6A (physical association). anti tag coimmunoprecipitation, epithelial cell, embryonic kidney cell line, PMID 26186194